Organism: Xanthomonas oryzae pv. oryzae (strain MAFF 311018)

Sub-pathway: 1-deoxy-D-xylulose 5-phosphate from D-glyceraldehyde 3-phosphate and pyruvate
Step 1 of 1: 1-deoxy-D-xylulose-5-phosphate synthase, gene dxs (XOO1900), UniProt Q2P472, EC 2.2.1.7
  D-glyceraldehyde 3-phosphate + pyruvate + H(+) = 1-deoxy-D-xylulose 5-phosphate + CO2 [RHEA:12605]
  Cofactors: Mg(2+), thiamine diphosphate
  Evidence for the pathway: by sequence model

Pathway: 1-deoxy-D-xylulose 5-phosphate biosynthesis (metabolic intermediate biosynthesis) in Xanthomonas oryzae pv. oryzae (strain MAFF 311018).
